Class: ligand-gated ion channel

Ligands:
1. TBPS (channel blocker, non-selective; human)
2. picrotoxin (channel blocker, non-selective; human)

Target: GABAA receptor β2 subunit
Family: GABAA receptors
Genes: human GABRB2; mouse Gabrb2; rat Gabrb2